A KEGG ortholog group

## Pathways
- Toll and Imd signaling pathway (map04624)

## Functional classification
- KEGG Orthology (KO) > Brite Hierarchies > Protein families: metabolism > Peptidases and inhibitors
- Peptidases and inhibitors > Serine peptidases > Family S1: chymotrypsin family

Name of this ortholog: modular serine protease
KEGG ortholog K20674
Symbol: MODSP
EC: 3.4.21.-

## Genes in model organisms
- Drosophila melanogaster (fruit fly): modSP

## References
- Buchon N et al. A single modular serine protease integrates signals from pattern-recognition receptors upstream of the Drosophila Toll pathway. Proc Natl Acad Sci U S A 106:12442-7 (2009) PMID:19590012
